Hypothetical molecular signaling pathways of the expression of p27 by which moderate increase in the concentration of D-(+)-glucose down-regulates and deficiency of D-(+)-glucose or L-leucine up-regulates the expression of p27
Upstream molecular signaling pathways of p27(Kip1) expression in human breast cancer cells in vitro: differential effects of 4-hydroxytamoxifen and deficiency of either D-(+)-glucose or L-leucine. Isao Eto. Cancer Cell Int. 2011;11:31-31. PMC3180262, F8

Schematic diagram of the hypothetical molecular signaling pathways of the expression of p27 by which moderate increase in the concentration of D-(+)-glucose down-regulates and deficiency of D-(+)-glucose or L-leucine up-regulates the expression of p27. This summary diagram shows the outline of how 4-hydroxytamoxifen uses primarily pathway #1 to up-regulate the expression of p27, arrest the G1-to-S phase transition of cell cycle, and inhibit DNA replication in human breast cancer cells in vitro. 4-Hydroxytamoxifen preferentially phosphorylates 4E-BP1 over S6K1. The diagram also shows the outline of how the deficiency of D-(+)-glucose uses primarily pathway #2 to up-regulate the expression of p27, arrest the G1-to-S phase transition of cell cycle, and inhibit DNA replication in human breast cancer cells in vitro. D-(+)-Glucose deficiency preferentially phosphorylates S6K1 over 4E-BP1. The diagram also shows that the deficiency of L-leucine enters the pathway #2 at points different from the deficiency of D-(+)-glucose. Finally, the diagram shows that deficiency of D-(+)-glucose or L-leucine uses L-upstream molecular signaling pathway #2 of the expression of p27 to up-regulate the phosphorylation of AMPK and the expression of mitochondrial ATP5A and SIRT3. The mitochondrial SIRT3 exerts anti-aging and other metabolic effects on the cells.

Possible Homo sapiens genes, matched automatically to the figure's text: TSC2, TSC1, SIRT3, EEF2K
